Caption: Transcript levels of the 12 major structural genes in the isoflavone biosynthetic pathway. For each gene, the transcript level for six selected mutant lines and three wild-type cultivars analyzed in this study are displayed as a heatmap based on the normalized Ct values.
Paper: Differential Gene Expression Associated with Altered Isoflavone and Fatty Acid Contents in Soybean Mutant Diversity Pool. Dong-Gun Kim, et al. Plants (Basel). 2021 Jun;10(6):1037. PMC8224098, F4
Pathway figure: Differential Gene Expression Associated with Altered Isoflavone and Fatty Acid Contents in Soybean Mutant Diversity Pool
